Curated chemical-gene interactions, Comparative Toxicogenomics Database
Organism: Mus musculus

The compound analog results in increased secretion of protein:
- Casp3, Casp9, Gapdh (PMID 34523043)

Interactions in context:
- the compound analog results in increased expression of and affects the localization of G3BP1 protein (PMID 34523043)
- the compound inhibits the reaction [Excitatory Amino Acid Agonists results in decreased expression of and results in decreased phosphorylation of GSK3B protein] (PMID 31586550)

Effects on cell and tissue processes:
- the compound inhibits the reaction [Excitatory Amino Acid Agonists results in decreased activation of protein kinase B activity], in Neocortex (PMID 31586550)
- the compound inhibits the reaction [Excitatory Amino Acid Agonists results in decreased activation of protein kinase B activity], in Hippocampus (PMID 31586550)
- the compound analog results in increased ATP metabolic process, in NIH 3T3 Cells, Cell Line, Transformed (PMID 34523043)
- the compound analog results in increased ATP metabolic process, in Colon, Cell Line, Tumor (PMID 34523043)
- [the compound analog results in increased ATP metabolic process] which results in decreased abundance of Adenosine Triphosphate, in NIH 3T3 Cells, Cell Line, Transformed (PMID 34523043)
- [the compound analog results in increased ATP metabolic process] which results in decreased abundance of Adenosine Triphosphate, in Colon, Cell Line, Tumor (PMID 34523043)
- the compound analog results in decreased lysosomal lumen acidification, in Colon, Cell Line, Tumor (PMID 34523043)
- the compound analog results in increased negative regulation of cell population proliferation, in NIH 3T3 Cells, Cell Line, Transformed (PMID 34523043)
- the compound analog results in increased negative regulation of cell population proliferation, in Colon, Cell Line, Tumor (PMID 34523043)
- the compound results in increased negative regulation of neuron death, in Hippocampus (PMID 31586550)
- the compound analog results in increased positive regulation of cytolysis, in NIH 3T3 Cells, Cell Line, Transformed (PMID 34523043)
- the compound analog results in increased positive regulation of cytolysis, in Colon, Cell Line, Tumor (PMID 34523043)
- the compound analog results in increased positive regulation of necrotic cell death, in NIH 3T3 Cells, Cell Line, Transformed (PMID 34523043)
- the compound analog results in increased positive regulation of necrotic cell death, in Colon, Cell Line, Tumor (PMID 34523043)
- 2-(4-morpholinyl)-8-phenyl-4H-1-benzopyran-4-one inhibits the reaction [the compound inhibits the reaction [Excitatory Amino Acid Agonists results in increased positive regulation of neuron death]], in Hippocampus (PMID 31586550)
- [the compound co-treated with Excitatory Amino Acid Agonists co-treated with N-(4-methoxybenzyl)-N'-(5-nitro-1,3-thiazol-2-yl)urea] results in increased positive regulation of neuron death, in Hippocampus (PMID 31586550)
- the compound inhibits the reaction [Excitatory Amino Acid Agonists results in increased positive regulation of neuron death], in Hippocampus (PMID 31586550)
- the compound analog results in increased positive regulation of protein localization to lysosome, in Colon, Cell Line, Tumor, Allografts (PMID 34523043)
- [the compound analog results in increased positive regulation of protein localization to lysosome] which affects the localization of G3BP1 protein, in Colon, Cell Line, Tumor, Allografts (PMID 34523043)
- the compound analog results in increased positive regulation of stress granule assembly, in Colon, Cell Line, Tumor, Allografts (PMID 34523043)
- the compound analog results in increased protein lipidation involved in autophagosome assembly, in Colon, Cell Line, Tumor, Allografts (PMID 34523043)

Compound: syringic acid (MeSH C001945)
